Curated chemical-gene interactions, Comparative Toxicogenomics Database
Organism: Homo sapiens

The compound results in decreased expression of mRNA:
- NANOG, OTX2, PAX6 (PMID 22723015)

Compound: Chir 98014 (MeSH C473710)
